Type: protein
Organism: Homo sapiens

Targets:
[this protein] up-regulates LRP6 (indirect). PMID 16815997
[this protein] destabilizes AXIN1 (indirect). PMID 16815997
[this protein] down-regulates GSK3B (indirect). PMID 16815997
[this protein] destabilizes GSK3B/Axin/APC (complex) (indirect). PMID 16815997
[this protein] down-regulates the activity of GSK3B/Axin/APC (complex) (indirect). PMID 16815997

Regulator: MACF1
Identifier: Q9UPN3
Protein name: Microtubule-actin cross-linking factor 1, isoforms 1/2/3/4/5